MNXR105100: UDP-glucuronosyltransferase 1-10 precursor, microsomal

Reaction: UDP (MNXM1102128) + all-trans-retinoyl-1-O-(beta-D-glucuronate) (MNXM1363989) = UDP-alpha-D-glucuronate (MNXM1104890) + all-trans-retinoate (MNXM1364381)
Mass and charge balanced.
EC numbers: 2.4.1.17 (glucuronosyltransferase)

The same reaction in each source database:
- BiGG UGT1A5r (UDP-glucuronosyltransferase 1-10 precursor, microsomal): Retinoyl glucuronide + UDP C9H11N2O12P2 = Retinoate + UDP-D-glucuronate
- KEGG R02902: Retinoate + UDP-glucuronate <=> all-trans-Retinoyl-beta-glucuronide + UDP
- Rhea 55768: all-trans-retinoate + UDP-alpha-D-glucuronate = all-trans-retinoyl-1-O-(beta-D-glucuronate) + UDP
- SABIO-RK 2762: UDPglucuronate + Retinoate = UDP + all-trans-Retinoyl-beta-glucuronide
- ModelSEED rxn02078 (R02902): H+ + UDPglucuronate + Tretin M = UDP + Retinoyl glucuronide
- VMH UGT1A5r: all-trans-retinoate + UDP-D-glucuronate => UDP + retinoyl glucuronide
